MNXR129982: reaction in the MetaNetX namespace

Reaction: 2-Aminobenzoyl-KLR (MNXM162274) + SNKQ-N-(2,4-dinitrophenyl)ethylenediamine (MNXM169119) = 2-Aminobenzoyl-KLRSNKQ-N-(2,4-dinitrophenyl)ethylenediamine (MNXM165777) + H2O (WATER)
Not balanced or not checked.
Compounds:
- 2-Aminobenzoyl-KLR (MNXM162274; sabiorkM:25697)
- SNKQ-N-(2,4-dinitrophenyl)ethylenediamine (MNXM169119; sabiorkM:25669)
- 2-Aminobenzoyl-KLRSNKQ-N-(2,4-dinitrophenyl)ethylenediamine (MNXM165777; sabiorkM:25617)
- H2O (WATER; mnx:WATER), H2O, charge 0, SMILES [H]O[H]
EC numbers: 3.4.21

The same reaction in each source database:
- SABIO-RK 10724: H2O + 2-Aminobenzoyl-KLRSNKQ-N-(2,4-dinitrophenyl)ethylenediamine = SNKQ-N-(2,4-dinitrophenyl)ethylenediamine + 2-Aminobenzoyl-KLR
